SynGO synapse annotation of Tgoln2
GO-CAM causal activity model. Organism: Rattus norvegicus.
Rationale: Figure S1e: STED super-resolution microscopy of hippocampal primary neurons with antibody labeling of endogenous TGN38 (gene TGOLN2, marker of the trans-Golgi network), postsynaptic density marker Homer1 and actin (phalloidin, in confocal mode) showed TGN38 at the dendritic shaft and at postsynapses in close proximity to Homer1. Authors observed that "While the synaptopodin signal was clearly concentrated in the spine head, calreticulin, ERGIC53 and TGN38 appeared as sparse, but distinct, spots in both the dendritic shaft and spines.". Experimental description: M&M: "Cultures of dissociated rat hippocampal primary neurons were prepared from postnatal P0-P2 Wistar rats ..." antibody: TGN38 (Sigma, cat. T9826, 1:100 dilution) A note on the targeted protein and its orthologs; The antibody manufacturer links to NCBI Entrez genes 192152 (rat, Tgoln2) and 22134 (mouse, Tgoln1). The RGD database also describes gene TGOLN2 with alias TGN38 (RGD:620445). Further, the HGNC database at genenames.org does not contain a gene TGOLN1, but does have gene TGOLN2 with known alias TGN38. antibody validation is shown in Figure S11.
Gene products: Tgoln2

Annotated activities:
1. activity of Tgoln2 [PMID 33239744]
   occurs in: postsynaptic Golgi apparatus (part of glutamatergic synapse (part of hippocampal formation)) [PMID 33239744]